Ndufs4 PMID:30391276
GO-CAM causal activity model. Organism: Mus musculus.

Activities:
1. activity of Ndufs4 [mutant phenotype: PMID 30391276]
   is causally upstream of, positive effect (+) respiratory electron transport chain [mutant phenotype: PMID 30391276]
2. activity of Ndufs4 [mutant phenotype: PMID 30391276]
   is causally upstream of, positive effect (+) tricarboxylic acid cycle [mutant phenotype: PMID 30391276]

Gene products: Ndufs4